Pathway figure: New Advances in Targeted Therapy of HER2-Negative Breast Cancer
Paper: New Advances in Targeted Therapy of HER2-Negative Breast Cancer. Junsha An, et al. Front Oncol. 2022;12:828438. PMC8931202, F1

Caption: PI3K/AKT pathway targets and inhibitors.
